Candidate Homo sapiens genes, from OCR of the figure and alias matching: TXNIP, NLRP3, GSDMD, GATA4

Caption: Signaling pathway diagram. Myocardial ischemia-reperfusion injury (MIRI) increases ROS production, which promotes the association of TXNIP with NLRP3 to activate the inflammasome. Because cardiomyocytes show low levels of the pyroptosis effector protein GSDMD, the apoptotic pathway becomes instead activated due to caspase-1-mediated degradation of the transcription factor GATA4 and consequent downregulation of the anti-apoptotic gene Bcl-2. EVs derived from ADSCs exposed to anoxic preconditioning exert significant cardioprotective effects against MIRI due to a distinct abundance of miRNAs targeting TXNIP. TXNIP downregulation impedes caspase-1 activation and GATA4 degradation, which therefore sustains Bcl-2 expression and prevents MIRI-induced apoptosis of cardiomyocytes.
Paper: Extracellular vesicles from anoxia preconditioned mesenchymal stem cells alleviate myocardial ischemia/reperfusion injury. Chengyu Mao, et al. Aging (Albany NY). 2021 Feb 28;13(4):6156-6170. PMC7950238, F5
Pathway figure: Signaling pathway diagram
